EIF4E: innate immunity interactions
Curated in InnateDB. Organism: Homo sapiens.

EIF4A1 physically interacts with EIF4E (physical interaction). anti tag coimmunoprecipitation, kidney cell line, PMID 17353931
EIF4E interacts with ANKHD1 (physical association). two hybrid pooling approach, PMID 16189514; affinity chromatography technology, kidney cell line, PMID 12588975; affinity chromatography technology, kidney cell line, PMID 12482586; far western blotting, PMID 15153109; pull down, PMID 15153109; classical fluorescence spectroscopy, PMID 16271312; surface plasmon resonance, PMID 16271312; surface plasmon resonance, PMID 17316564
EIF4E interacts with DDX3X (physical association). pull down, epithelial cell, hepatoma cell line, PMID 17667941; anti bait coimmunoprecipitation, epithelial cell, cervical cancer cell line, PMID 17667941
EIF4E interacts with EIF4A2 (physical association). anti tag coimmunoprecipitation, kidney cell line, PMID 17353931; affinity chromatography technology, PMID 17353931
EIF4E interacts with EIF4EBP2 (physical association). two hybrid pooling approach, PMID 16189514; far western blotting, PMID 15153109; classical fluorescence spectroscopy, PMID 16271312; surface plasmon resonance, PMID 16271312; surface plasmon resonance, PMID 17316564
EIF4E interacts with EIF4ENIF1 (physical association). two hybrid pooling approach, PMID 16189514; affinity chromatography technology, PMID 10856257
EIF4E interacts with EIF4G1 (physical association). coimmunoprecipitation, epithelial cell, mammary gland, PMID 16648488; affinity chromatography technology, epithelial cell, mammary gland, PMID 16648488; pull down, PMID 15153109; affinity chromatography technology, PMID 8521827; affinity chromatography technology, epithelial cell, cervical cancer cell line, PMID 16467844; affinity chromatography technology, epithelial cell of lung, lung adenocarcinoma cell line, PMID 17689282; affinity chromatography technology, PMID 16720573; affinity chromatography technology, PMID 10753870; affinity chromatography technology, PMID 16541103; affinity chromatography technology, PMID 10600798; affinity chromatography technology, PMID 22586265; affinity chromatography technology, PMID 18955708
EIF4E interacts with EIF4G2 (physical association). affinity chromatography technology, epithelial cell, cervical cancer cell line, PMID 16467844; affinity chromatography technology, PMID 9418880
EIF4E interacts with EIF4G3 (physical association). two hybrid pooling approach, PMID 16189514
EIF4E interacts with MKNK1 (physical association). coimmunoprecipitation, kidney cell line, PMID 9878069; affinity chromatography technology, PMID 9878069
EIF4E interacts with VCL (physical association). two hybrid pooling approach, PMID 16189514
EIF4EBP1 interacts with EIF4E (physical association). far western blotting, PMID 10330171; coimmunoprecipitation, kidney cell line, PMID 12867426; classical fluorescence spectroscopy, PMID 11605658; anti tag coimmunoprecipitation, kidney cell line, PMID 10022874; two hybrid pooling approach, PMID 16189514; affinity chromatography technology, kidney cell line, PMID 16824195; affinity chromatography technology, epithelial cell, mammary gland, PMID 16648488; affinity chromatography technology, epithelial cell, glioblastoma cell line, PMID 16242075; affinity chromatography technology, kidney cell line, PMID 12604610; affinity chromatography technology, kidney cell line, PMID 12482586; far western blotting, PMID 15153109; affinity chromatography technology, kidney cell line, PMID 12747827; classical fluorescence spectroscopy, PMID 16271312; surface plasmon resonance, PMID 16271312; x-ray crystallography, PMID 16271312; surface plasmon resonance, PMID 17316564; pull down, PMID 8521827; affinity chromatography technology, epithelial cell, cervical cancer cell line, PMID 16467844; affinity chromatography technology, epithelial cell of lung, lung adenocarcinoma cell line, PMID 17689282; anti bait coimmunoprecipitation, PMID 19834456; anti tag coimmunoprecipitation, PMID 20224576; affinity chromatography technology, PMID 17353931; affinity chromatography technology, PMID 18957614; affinity chromatography technology, PMID 10753870; affinity chromatography technology, PMID 10698949; chromatography technology, PMID 16504179; affinity chromatography technology, PMID 12588975; affinity chromatography technology, PMID 16798736; affinity chromatography technology, PMID 15767663; affinity chromatography technology, PMID 22586265; anti bait coimmunoprecipitation, PMID 17353931; affinity chromatography technology, PMID 21798997
EIF4EBP1 interacts with EIF4E (physical association; EIF4EBP1 as enzyme, EIF4E as enzyme target). far western blotting, PMID 10330171; coimmunoprecipitation, kidney cell line, PMID 12867426; classical fluorescence spectroscopy, PMID 11605658; anti tag coimmunoprecipitation, kidney cell line, PMID 10022874; two hybrid pooling approach, PMID 16189514; affinity chromatography technology, kidney cell line, PMID 16824195; affinity chromatography technology, epithelial cell, mammary gland, PMID 16648488; affinity chromatography technology, epithelial cell, glioblastoma cell line, PMID 16242075; affinity chromatography technology, kidney cell line, PMID 12604610; affinity chromatography technology, kidney cell line, PMID 12482586; far western blotting, PMID 15153109; affinity chromatography technology, kidney cell line, PMID 12747827; classical fluorescence spectroscopy, PMID 16271312; surface plasmon resonance, PMID 16271312; x-ray crystallography, PMID 16271312; surface plasmon resonance, PMID 17316564; pull down, PMID 8521827; affinity chromatography technology, epithelial cell, cervical cancer cell line, PMID 16467844; affinity chromatography technology, epithelial cell of lung, lung adenocarcinoma cell line, PMID 17689282; anti bait coimmunoprecipitation, PMID 19834456; anti tag coimmunoprecipitation, PMID 20224576; affinity chromatography technology, PMID 17353931; affinity chromatography technology, PMID 18957614; affinity chromatography technology, PMID 10753870; affinity chromatography technology, PMID 10698949; chromatography technology, PMID 16504179; affinity chromatography technology, PMID 12588975; affinity chromatography technology, PMID 16798736; affinity chromatography technology, PMID 15767663; affinity chromatography technology, PMID 22586265; anti bait coimmunoprecipitation, PMID 17353931; affinity chromatography technology, PMID 21798997
EIF4EBP1 physically interacts with EIF4E (physical interaction). filter binding, PMID 7935836; pull down, PMID 7935836; anti tag coimmunoprecipitation, kidney cell line, PMID 17353931; two hybrid, PMID 16189514; pull down, PMID 10405182; pull down, PMID 11605658; pull down, PMID 7651417; pull down, PMID 10364159; coimmunoprecipitation, PMID 10022874; pull down, PMID 18955708; isothermal titration calorimetry, PMID 20880835; far western blotting, PMID 15153109; cosedimentation in solution, PMID 24211447; two hybrid, PMID 24722188; anti bait coimmunoprecipitation, PMID 22678294; pull down, PMID 21191102
ELAVL1 interacts with EIF4E (physical association; EIF4E rna). coimmunoprecipitation, epithelial cell, osteosarcoma cell line, PMID 19114552; affinity chromatography technology, epithelial cell, osteosarcoma cell line, PMID 19114552; coimmunoprecipitation, epithelial cell, cervical cancer cell line, PMID 15257295
HNRNPD interacts with EIF4E (physical association; EIF4E rna). coimmunoprecipitation, epithelial cell, cervical cancer cell line, PMID 15257295
PML interacts with EIF4E (physical association). two hybrid pooling approach, PMID 16189514
Phosphorylation of EIF4E by MKNK2 (phosphorylation reaction; MKNK2 as enzyme, EIF4E as enzyme target). protein kinase assay, embryonic kidney cell line, PMID 12897141
Phosphorylation of EIF4E by Mknk1 (phosphorylation reaction; Mknk1 as enzyme, EIF4E as enzyme target). in-gel kinase assay, PMID 9155017